Novel pathway to detect muscle-invasive bladder cancer based on integrated clinical features and VI-RADS score on MRI: results of a prospective multicenter study
A novel pathway to detect muscle-invasive bladder cancer based on integrated clinical features and VI-RADS score on MRI: results of a prospective multicenter study. Marco Bicchetti, et al. Radiol Med. 2022;127(8):881-890. PMC9349064, F3

Proposed predictive pathway based on the clinical and radiological variable showing independent correlation to MIBC. US, ultrasound; CT, computerized tomography; VI-RADS, Vesical Imaging-Reporting and Data System; TURBT, trans-urethral resection of bladder tumor; BCG, bacillus Calmette-Guérin; TUR, trans-urethral resection; RC, radical cystectomy; NAC, neoadjuvant chemotherapy
